# Endoplasmic reticulum chaperone BiP (HSPA5) (Endoplasmic reticulum chaperone BiP, HSPA5, UniProt P11021)

Organism: Homo sapiens
EC: 3.6.4.10

## Function
Endoplasmic reticulum chaperone that plays a key role in protein folding and quality control in the endoplasmic reticulum lumen (PubMed:2294010, PubMed:23769672, PubMed:23990668, PubMed:28332555). Involved in the correct folding of proteins and degradation of misfolded proteins via its interaction with DNAJC10/ERdj5, probably to facilitate the release of DNAJC10/ERdj5 from its substrate (By similarity). Acts as a key repressor of the ERN1/IRE1-mediated unfolded protein response (UPR) (PubMed:1550958, PubMed:19538957). In the unstressed endoplasmic reticulum, recruited by DNAJB9/ERdj4 to the luminal region of ERN1/IRE1, leading to disrupt the dimerization of ERN1/IRE1, thereby inactivating ERN1/IRE1 (By similarity). Accumulation of misfolded protein in the endoplasmic reticulum causes release of HSPA5/BiP from ERN1/IRE1, allowing homodimerization and subsequent activation of ERN1/IRE1 (By similarity).

## Reactions it takes part in
Endoplasmic reticulum chaperone BiP (HSPA5) => Major prion protein (PRNP)